Organism: Homo sapiens
Source: HGNC, mainclass

Members (7):
- CHMP2A, CHMP2B, CHMP3, CHMP4A, CHMP4B, CHMP4C, CHMP6

Category: ESCRT-III